# hsa-miR-8083

Organism: Homo sapiens
Source: miRTarBase
Content: experimentally tested microRNA to target interactions; genes are those of the organism named

Weak evidence from HITS-CLIP, PMID 19536157 (1):
ZWILCH

Weak evidence from HITS-CLIP, PMID 21572407 (1):
NR2C2

Weak evidence from HITS-CLIP, PMID 23313552 (3):
AMMECR1L, ATP9A, CREM

Weak evidence from HITS-CLIP, PMID 23824327 (8):
- AZI2 (5-azacytidine induced 2)
- JAG2 (jagged canonical Notch ligand 2)
- PLAAT3 (phospholipase A and acyltransferase 3)
- PPP2R3A (protein phosphatase 2 regulatory subunit B''alpha)
- SASH1 (SAM and SH3 domain containing 1)
- SPOP (speckle type BTB/POZ protein)
- SYNGR1 (synaptogyrin 1)
- XRCC2 (X-ray repair cross complementing 2)

Weak evidence from PAR-CLIP, PMID 20371350 (4):
- MTRNR2L1 (MT-RNR2 like 1 (pseudogene))
- TRMT9B (tRNA methyltransferase 9B (putative))
- MTRNR2L11 (MT-RNR2 like 11 (pseudogene))
- ZNF460 (zinc finger protein 460)

Weak evidence from PAR-CLIP, PMID 21572407 (6):
C2orf69, TCF7L2, RCC2, REEP3, RAB5B, CCND2

Weak evidence from PAR-CLIP, PMID 22012620 (4):
- FGD6 (FYVE, RhoGEF and PH domain containing 6)
- LSM8 (LSM8 homolog, U6 small nuclear RNA associated)
- TNPO1 (transportin 1)
- TRIM71 (tripartite motif containing 71)

Weak evidence from PAR-CLIP, PMID 22100165 (6):
HAX1, MLLT1, HRNR, PDE6D, ZNF514, MTNAP1

Weak evidence from PAR-CLIP, PMID 22291592 (1):
F2RL2

Weak evidence from PAR-CLIP, PMID 23446348 (5):
FAM241A, GPR137C, RAB32, SULT1B1, VSIG2

Weak evidence from PAR-CLIP, PMID 23592263 (8):
ABCD2, DR1, FOS, NOLC1, RPL22, SLC35F6, TGFBR1, ZNF740

Weak evidence from PAR-CLIP, PMID 24398324 (2):
- LITAF (lipopolysaccharide induced TNF factor)
- TXNIP (thioredoxin interacting protein)

Weak evidence from PAR-CLIP, PMID 26701625 (2):
MECP2 USP12

Weak evidence from PAR-CLIP, PMID 27292025 (2):
- QSOX1 (quiescin sulfhydryl oxidase 1)
- CCDC141 (coiled-coil domain containing 141)
